A human signalling or metabolic network element (an asterisk marks a variant)

[Definition]
(MEFV+PYCARD) -> CASP1 -> (IL1B,IL18)

[Steps]
Step 1: (MEFV+PYCARD) activates CASP1.
Step 2: CASP1 activates (IL1B,IL18).

[Genes]
  MEFV; MEFV innate immuity regulator, pyrin (GeneID 4210)
  PYCARD; PYD and CARD domain containing (GeneID 29108)
  CASP1; caspase 1 (GeneID 834)
  IL1B; interleukin 1 beta (GeneID 3553)
  IL18; interleukin 18 (GeneID 3606)

Name of this network: Pyrin inflammasome signaling pathway
KEGG network element N00868, Homo sapiens
Type: Reference

[Network maps]
  NLR signaling (nt06521)

[Pathways]
  NOD-like receptor signaling pathway (hsa04621)

[References]
  Heilig R and Broz P. Function and mechanism of the pyrin inflammasome. Eur J Immunol 48:230-238 (2018) doi:10.1002/eji.201746947
